plasmalogen biosynthesis I (aerobic) (MetaCyc pathway; reactions matched in BKMS-react)

1. a plasmanylethanolamine + 2 ferrocytochrome b5 + O2 + 2 H+ = a plasmenylethanolamine + 2 ferricytochrome b5 + 2 H2O
   enzyme: plasmanylethanolamine desaturase (EC 1.14.19.77) [Homo sapiens PEDS1; Mus musculus Peds1]
   note: natural substrates, protein
   ids: KEGG R04571; MetaCyc RXN-17732; BRENDA BR40390
2. ATP + choline = ADP + phosphocholine
   enzyme: choline kinase (EC 2.7.1.32) [Homo sapiens CHKA, CHKB; Mus musculus Chka, Chkb; Saccharomyces cerevisiae S288C CKI1; Arabidopsis thaliana CK1, At1g74320, At4g09760]; ethanolamine kinase (EC 2.7.1.82) [Homo sapiens CHKA, CHKB, ETNK1, ETNK2; Mus musculus Chka, Chkb, Etnk1, Etnk2; Saccharomyces cerevisiae S288C EKI1; Arabidopsis thaliana EMB1187]
   note: natural substrates
   ids: KEGG R01021; MetaCyc CHOLINE-KINASE-RXN; SABIO-RK 1310; BRENDA BR47772
3. CTP + ethanolamine phosphate = diphosphate + CDP-ethanolamine
   enzyme: ethanolamine-phosphate cytidylyltransferase (EC 2.7.7.14) [Homo sapiens PCYT2; Mus musculus Pcyt2; Saccharomyces cerevisiae S288C ECT1; Arabidopsis thaliana PECT1]; choline-phosphate cytidylyltransferase (EC 2.7.7.15) [Homo sapiens PCYT1A, PCYT1B; Mus musculus Pcyt1a, Pcyt1b; Saccharomyces cerevisiae S288C PCT1; Arabidopsis thaliana CCT1, CCT2]
   note: natural substrates
   ids: KEGG R02038; MetaCyc 2.7.7.14-RXN; SABIO-RK 2060; BRENDA BR47863
4. CTP + phosphocholine = diphosphate + CDP-choline
   enzyme: choline-phosphate cytidylyltransferase (EC 2.7.7.15) [Homo sapiens PCYT1A, PCYT1B; Mus musculus Pcyt1a, Pcyt1b; Saccharomyces cerevisiae S288C PCT1; Arabidopsis thaliana CCT1, CCT2]; N-methylphosphoethanolamine cytidylyltransferase (EC 2.7.7.57)
   note: natural substrates
   ids: KEGG R01890; MetaCyc 2.7.7.15-RXN; SABIO-RK 1949; BRENDA BR47864
5. alkyldihydroxyacetone phosphate + NADPH + H+ = 1-alkyl-sn-glycerol 3-phosphate + NADP+
   enzyme: acylglycerone-phosphate reductase (EC 1.1.1.101) [Homo sapiens DHRS7B; Mus musculus Dhrs7b; Saccharomyces cerevisiae S288C AYR1]
   note: natural substrates, generic
   ids: KEGG R04360; MetaCyc RXN-17728; BRENDA BS186952
6. CDP-ethanolamine + 1-Alkyl-2-acylglycerol <=> CMP + 1-Alkyl-2-acylglycerophosphoethanolamine
   enzyme: ethanolaminephosphotransferase (EC 2.7.8.1) [Homo sapiens CEPT1, SELENOI; Mus musculus Cept1, Selenoi; Saccharomyces cerevisiae S288C EPT1; Arabidopsis thaliana AAPT1, AAPT2]
   note: natural substrates, generic
   ids: KEGG R06364; MetaCyc RXN-17731
7. 1-Alkyl-2-acylglycerol + CDP-choline <=> 1-Radyl-2-acyl-sn-glycero-3-phosphocholine + CMP
   enzyme: diacylglycerol cholinephosphotransferase (EC 2.7.8.2) [Homo sapiens CEPT1, CHPT1; Mus musculus Cept1, Chpt1; Saccharomyces cerevisiae S288C CPT1, EPT1; Arabidopsis thaliana AAPT1, AAPT2]
   note: natural substrates, generic
   ids: KEGG R07389; MetaCyc RXN-17733
8. O-1-Alk-1-enyl-2-acyl-sn-glycero-3-phosphoethanolamine + H2O <=> 1-Alkenyl-2-acylglycerol + Ethanolamine phosphate
   enzyme: phospholipase C (EC 3.1.4.3) [Homo sapiens SMPD1, PHOSPHO1, SGMS1, SGMS2; Mus musculus Smpd1, Phospho1, Sgms1, Sgms2; Arabidopsis thaliana NPC4, NPC5]
   note: natural substrates, generic
   ids: KEGG R07381; MetaCyc RXN-17734
9. L-Serine <=> Ethanolamine + CO2
   enzyme: no enzyme assigned;  (EC 4.1.1)
   note: natural substrates
   ids: MetaCyc RXN-5641; SABIO-RK 15656
10. long-chain fatty acyl-CoA + glycerone phosphate = 1-long-chain acyl-glycerone 3-phosphate + coenzyme A
   enzyme: glycerone-phosphate O-acyltransferase (EC 2.3.1.42) [Homo sapiens GNPAT; Mus musculus Gnpat; Saccharomyces cerevisiae S288C SCT1, GPT2]
   note: natural substrates, generic
   ids: MetaCyc 2.3.1.42-RXN
11. long-chain fatty acyl-CoA + NADPH + H+ = long-chain fatty alcohol + coenzyme A + NADP+
   enzyme: alcohol-forming fatty acyl-CoA reductase (EC 1.2.1.84) [Homo sapiens FAR1, FAR2; Mus musculus Far1, Far2; Arabidopsis thaliana FAR1, FAR2, FAR3, FAR4, FAR5, FAR6, FAR8]
   note: natural substrates, generic
   ids: MetaCyc RXN-9344
12. acyl-CoA + 1-alkyl-sn-glycerol 3-phosphate = 2-acyl-1-alkyl-sn-glycerol 3-phosphate + coenzyme A
   enzyme: 1-acylglycerol-3-phosphate O-acyltransferase (EC 2.3.1.51) [Homo sapiens ABHD5, GPAT2, GPAT3, LCLAT1, MBOAT2, LPCAT1, LPCAT2, AGPAT1, AGPAT2, AGPAT3, AGPAT4, AGPAT5; Mus musculus Abhd5, Gpat2, Gpat3, Lclat1, Lpcat1, Lpcat2, Agpat1, Agpat2, Agpat3, Agpat4, Agpat5, Pnpla3; Saccharomyces cerevisiae S288C ALE1, ICT1, LOA1, SLC1; Escherichia coli K-12 plsC, yihG; Arabidopsis thaliana At4g24160, LPAT1, LPAT2, LPAT3, LPAT4, LPAT5, LPEAT1]
   note: natural substrates, generic
   ids: MetaCyc RXN-17729
13. CDP-choline + 1-alkenyl-2-acylglycerol = CMP + plasmenylcholine
   enzyme: 1-alkenyl-2-acylglycerol choline phosphotransferase (EC 2.7.8.22) [Homo sapiens CEPT1; Mus musculus Cept1]
   note: natural substrates, generic
   ids: KEGG R03110; MetaCyc 2.7.8.22-RXN; BRENDA BR47909
14. ATP + ethanolamine = ADP + O-phosphoethanolamine
   enzyme: choline kinase (EC 2.7.1.32) [Homo sapiens CHKA, CHKB; Mus musculus Chka, Chkb; Saccharomyces cerevisiae S288C CKI1; Arabidopsis thaliana CK1, At1g74320, At4g09760]; ethanolamine kinase (EC 2.7.1.82) [Homo sapiens CHKA, CHKB, ETNK1, ETNK2; Mus musculus Chka, Chkb, Etnk1, Etnk2; Saccharomyces cerevisiae S288C EKI1; Arabidopsis thaliana EMB1187]
   note: natural substrates
   ids: KEGG R01468; MetaCyc ETHANOLAMINE-KINASE-RXN; SABIO-RK 1644; BRENDA BR47808
15. 1-long-chain acyl-glycerone 3-phosphate + long-chain fatty alcohol = 1-alkyl-glycerone 3-phosphate + long-chain fatty acid + H+
   enzyme: alkylglycerone-phosphate synthase (EC 2.5.1.26) [Homo sapiens AGPS; Mus musculus Agps]
   note: natural substrates, generic
   ids: MetaCyc ALKYLGLYCERONE-PHOSPHATE-SYNTHASE-RXN
16. 2-acyl-1-alkyl-sn-glycerol 3-phosphate + H2O = 2-acyl-1-alkyl-sn-glycerol + phosphate
   enzyme: phosphatidate phosphatase (EC 3.1.3.4) [Homo sapiens LPIN1, LPIN2, LPIN3, PLPP1, PLPP2, PLPP3, PLPP4, PLPP5; Mus musculus Lpin1, Lpin2, Lpin3, Plpp1, Plpp2, Plpp3, Plpp4, Plpp5; Saccharomyces cerevisiae S288C APP1, DPP1, LPP1, PAH1; Escherichia coli K-12 pgpB; Arabidopsis thaliana PAH1, PAH2]
   note: natural substrates, generic
   ids: MetaCyc RXN-17730
Gene names in square brackets are Swiss-Prot proteins with that EC number.